Pathway: lipoprotein biosynthesis (diacylglyceryl transfer)
Organism: Caulobacter vibrioides (strain ATCC 19089 / CIP 103742 / CB 15) (Caulobacter crescentus)

Class: Protein modification

Member: Phosphatidylglycerol--prolipoprotein diacylglyceryl transferase, gene lgt (CC_0492), UniProt Q9AAV1, EC 2.5.1.145
  L-cysteinyl-[prolipoprotein] + a 1,2-diacyl-sn-glycero-3-phospho-(1'-sn-glycerol) = an S-1,2-diacyl-sn-glyceryl-L-cysteinyl-[prolipoprotein] + sn-glycerol 1-phosphate + H(+) [RHEA:56712]
  Location: Cell inner membrane; Multi-pass membrane protein
  Evidence for the pathway: by sequence model
